Curated chemical-gene interactions, Comparative Toxicogenomics Database
Organism: Rattus norvegicus

The compound results in decreased expression of mRNA:
- Cyp11b2, Gpx1 (PMID 10822027)

The compound results in decreased activity of protein:
- Cyp11b2 (PMID 10822027)

The compound results in increased expression of mRNA:
- Sod2 (PMID 10822027)

The compound results in increased expression of protein:
- Sod2 (PMID 10822027)

Interactions in context:
- Dimethyl Sulfoxide inhibits the reaction [the compound results in decreased expression of CYP11B2 mRNA] (PMID 10822027)
- Dimethyl Sulfoxide promotes the reaction [the compound results in decreased activity of CYP11B2 protein] (PMID 10822027)
- Vitamin E inhibits the reaction [the compound results in decreased expression of CYP11B2 mRNA] (PMID 10822027)
- Vitamin E promotes the reaction [the compound results in decreased activity of CYP11B2 protein] (PMID 10822027)

Compound: adrenocorticotropin zinc (MeSH C006418)
